AM1172
Rattus norvegicus, Comparative Toxicogenomics Database, MeSH C488550

Effects on cell and tissue processes:
- AM1172 results in increased cell death, in Neuroglia, Cell Line, Tumor (PMID 39828184)
- AM1172 results in increased cell death, in Astrocytes, Cells, Cultured (PMID 39828184)
- [AM1172 results in increased cell death] which results in increased lactate dehydrogenase activity, in Neuroglia, Cell Line, Tumor, Extracellular Fluid (PMID 39828184)
- [AM1172 results in increased cell death] which results in increased lactate dehydrogenase activity, in Astrocytes, Cells, Cultured, Extracellular Fluid (PMID 39828184)
- AM1172 results in decreased cellular metabolic process, in Neuroglia, Cell Line, Tumor (PMID 39828184)
- Cisplatin affects the reaction [AM1172 results in decreased cellular metabolic process], in Neuroglia, Cell Line, Tumor (PMID 39828184)
- AM1172 results in increased lactate dehydrogenase activity, in Neuroglia, Cell Line, Tumor, Extracellular Fluid (PMID 39828184)
- AM1172 results in increased lactate dehydrogenase activity, in Astrocytes, Cells, Cultured, Extracellular Fluid (PMID 39828184)
